OMDM 169
Rattus norvegicus, Comparative Toxicogenomics Database, MeSH C538985

OMDM 169 results in decreased activity of protein:
- Faah (PMID 19027877)
